ZNF614: pathway-derived functional interactions
Reactome functional interaction network. Organism: Homo sapiens.

- ZNF614 is acted on by [expression control] YY1.